MNXR204840: reaction in the MetaNetX namespace

Reaction: GDP + (Gal)4 (Glc)1 (GlcNAc)3 (LFuc)2 (Cer)1 = GDP-L-fucose + (Gal)4 (Glc)1 (GlcNac)3 (LFuc)1 (Cer)1
Not balanced or not checked.
Compounds:
- GDP (MNXM1103285; chebi:58189), C10H12N5O11P2, charge -3, SMILES NC1=NC2=C(N=CN2[C@@H]2O[C@H](COP(=O)([O-])OP(=O)([O-])[O-])[C@@H](O)[C@H]2O)C(=O)N1
- (Gal)4 (Glc)1 (GlcNAc)3 (LFuc)2 (Cer)1 (MNXM1563967; vmhM:fucfucgalacglc13galacglcgal14acglcgalgluside_hs), C85H145N4O51*, charge 0, SMILES [*]C(=O)N[C@@H](CO[C@@H]1O[C@H](CO)[C@@H](O[C@@H]2O[C@H](CO)[C@H](O)[C@H](O[C@@H]3O[C@H](CO)[C@@H](O[C@@H]4O[C@H](CO[C@@H]5O[C@H](CO)[C@@H](O[C@@H]6O[C@H](CO)[C@H](O)[C@H](O)[C@H]6O[C@@H]6O[C@@H](C)[C@@H](O)[C@@H](O)[C@@H]6O)[C@H](O)[C@H]5NC(C)=O)[C@H](O)[C@H](O[C@@H]5O[C@H](CO)[C@@H](O[C@@H]6O[C@H](CO)[C@H](O)[C@H](O)[C@H]6O[C@@H]6O[C@@H](C)[C@@H](O)[C@@H](O)[C@@H]6O)[C@H](O)[C@H]5NC(C)=O)[C@H]4O)[C@H](O)[C@H]3NC(C)=O)[C@H]2O)[C@H](O)[C@H]1O)[C@H](O)/C=C/CCCCCCCCCCCCC
- GDP-L-fucose (MNXM1364175; chebi:17009), C16H25N5O15P2, charge 0, SMILES C[C@@H]1OC(OP(=O)(O)OP(=O)(O)OC[C@H]2O[C@@H](N3C=NC4=C3N=C(N)NC4=O)[C@H](O)[C@@H]2O)[C@@H](O)[C@H](O)[C@@H]1O
- (Gal)4 (Glc)1 (GlcNac)3 (LFuc)1 (Cer)1 (MNXM1563971; vmhM:fucgalacglc13galacglcgal14acglcgalgluside_hs), C79H135N4O47*, charge 0, SMILES [*]C(=O)N[C@@H](CO[C@@H]1O[C@H](CO)[C@@H](O[C@@H]2O[C@H](CO)[C@H](O)[C@H](O[C@@H]3O[C@H](CO)[C@@H](O[C@@H]4O[C@H](CO[C@@H]5O[C@H](CO)[C@@H](O[C@@H]6O[C@H](CO)[C@H](O)[C@H](O)[C@H]6O[C@@H]6O[C@@H](C)[C@@H](O)[C@@H](O)[C@@H]6O)[C@H](O)[C@H]5NC(C)=O)[C@H](O)[C@H](O[C@@H]5O[C@H](CO)[C@@H](O[C@@H]6O[C@H](CO)[C@H](O)[C@H](O)[C@H]6O)[C@H](O)[C@H]5NC(C)=O)[C@H]4O)[C@H](O)[C@H]3NC(C)=O)[C@H]2O)[C@H](O)[C@H]1O)[C@H](O)/C=C/CCCCCCCCCCCCC

The same reaction in each source database:
- VMH FUT910g: GDP-L-fucose(2-) + (Gal)4 (Glc)1 (GlcNac)3 (LFuc)1 (Cer)1 => h + GDP + (Gal)4 (Glc)1 (GlcNAc)3 (LFuc)2 (Cer)1
